MNXR195809: S-adenosyl-L-methionine:(RS)-norcoclaurine 6-O-methyltransferase

Reaction: S-adenosyl-L-homocysteine + H(+) + (S)-6-O-methylnorlaudanosoline = S-adenosyl-L-methionine + (S)-norlaudanosoline
Mass and charge balanced.
EC numbers: 2.1.1.128 ((RS)-norcoclaurine 6-O-methyltransferase)

The same reaction in each source database:
- KEGG R05214 (S-adenosyl-L-methionine:(RS)-norcoclaurine 6-O-methyltransferase): S-Adenosyl-L-methionine + (S)-Norlaudanosoline <=> S-Adenosyl-L-homocysteine + (S)-6-O-Methylnorlaudanosoline
- MetaCyc RXN-19907: S-adenosyl-L-methionine + (S)-norlaudanosoline => S-adenosyl-L-homocysteine + (S)-6-O-methylnorlaudanosoline + H+
- ModelSEED rxn03529 (S-Adenosyl-L-methionine:(RS)-norcoclaurine 6-O-methyltransferase; R05214; S-Adenosyl-L-methionine:(S)-norlaudanosoline6-O-methyltransferase): S-Adenosyl-L-methionine + (S)-Norlaudanosoline = S-Adenosyl-homocysteine + H+ + (S)-6-O-Methylnorlaudanosoline
- ModelSEED rxn45306: S-Adenosyl-L-methionine + (S)-Norlaudanosoline = S-Adenosyl-homocysteine + H+ + 6-O-Methylnorlaudanosoline
